Organism: Clostridium bolteae ATCC BAA-613
Source: RegPrecise 3
Regulator type: RNA regulatory element
Size: 2 genes in 1 operons
Method: comparative genomics reconstruction; positions are relative to the first gene's start codon

Regulated operons:
Operon rplJ-rplL
  Element: ATACCACAGTATTGA... at -334 (score 66.2)
  rplJ (CLOBOL_06829): LSU ribosomal protein L10p (P0)
  rplL (CLOBOL_06828): LSU ribosomal protein L7/L12 (P1/P2)

Regulon: L10_leader regulon
Biological process: Ribosome biogenesis
Regulator family: RF00557
Regulog: L10_leader - Clostridiaceae
